beta-glucose-1,6-diphosphate (cpd22426) in ModelSEED biochemistry

formula C6H10O12P2, charge -4, mass 340.0; SMILES O=P([O-])([O-])OC[C@H]1OC(OP(=O)([O-])[O-])[C@H](O)[C@@H](O)[C@@H]1O; InChIKey RWHOZGRAXYWRNX-GASJEMHNSA-J

Synonyms: GLUCOSE-16-DIPHOSPHATE

MetaCyc BETA-GLUCOSE-16-DIPHOSPHATE, GLUCOSE-16-DIPHOSPHATE

Formed in:
- beta-D-Glucose 1-phosphate + Phosphorylated-beta-phosphoglucomutase <=> H+ + beta-glucose-1,6-diphosphate + Protein-L-Aspartates (rxn42589)
Consumed in:
- H+ + beta-glucose-1,6-diphosphate + Protein-L-Aspartates <=> beta-D-Glucose 6-phosphate + Phosphorylated-beta-phosphoglucomutase (rxn41330)